Recon3D: R group synthesis
Organism: Homo sapiens
6 reactions.

1. R group coenzyme a ligase (ARTCOAL3_cho)
   Rtotal3coa c + H2O => R total 3 position + CoA + H+  (cytosol)

2. R group coenzyme a ligase (ARTCOAL1_cho)
   Rtotalcoa c + H2O => Rtotal c + CoA + H+  (cytosol)

3. R group coenzyme a ligase (ARTCOAL2_cho)
   Rtotal2coa c + H2O => R total 2 position + CoA + H+  (cytosol)

4. R group artificial flux (ARTFR208)
   3 FADH2 [mitochondria] + 2 H+ [mitochondria] + 2 NADPH [mitochondria] + Timnodonyl coenzyme A [cytosol] => 1.25 R group 2 Coenzyme A homo sapiens [cytosol] + 3 FAD [mitochondria] + 2 NADP+ [mitochondria]

5. R group to palmitate conversion (ARTPLM3)
   Rtotal3coa c => Palmitoyl-CoA (n-C16:0CoA)  (cytosol)

6. R group to palmitate conversion (ARTPLM3m)
   Rtotal3coa c => Palmitoyl-CoA (n-C16:0CoA)  (mitochondria)